Tectb (MGI:MGI:109574)
GO-CAM causal activity model. Organism: Mus musculus.

Annotated activities:
- Tectb has extracellular matrix structural constituent [PMID 11972037]
- Tectb acts causally upstream of or within sensory perception of sound [PMID 11972037]
Other statements:
- Tectb (located in extracellular matrix) [PMID 11972037]